Possible Homo sapiens genes, matched automatically to the figure's text: ATF1, MAPK11, MAPK3, CREB3L4, MAPK8, PRKACB, CREB3L3, MAPK10, CREB3L2, CREM, MAPK9, PRKACA, ATF2, MAPK14, CREB5, PRKAR1A, PRKAR1B, CREB3, USF1, MAPK1, DUSP1, CREB3L1, MAPK13, CREB1, PRKAR2A, MAP2K1, MAP2K2, MAPK12, PRKACG, PRKAR2B, SRC

Caption: Schematic of cross talk between cAMP/PKA and MAPK1,2 downstream of atRA signaling in HIV-infected podocytes. Nef, an HIV accessory protein, interacts with Src, leading to Ras/C-Raf/MAPK1,2 phosphorylation in podocytes. This sustained MAPK1,2 phosphorylation contributes to podocyte proliferation and dedifferentiation. atRA stimulates intracellular cAMP production, which activates PKA, leading to CREB phosphorylation. CREB directly mediated the early phase of atRA-induced MKP1 stimulation, whereas the later phase was mediated indirectly by CREB through induction of USF1 expression. Through this feed-forward gene-regulatory motif, atRA induced sustained upregulation of MKP1 to suppress HIV-induced activation of the MAPK1,2 pathway, leading to podocyte differentiation and growth arrest.
Paper: Retinoic Acid Utilizes CREB and USF1 in a Transcriptional Feed-Forward Loop in Order To Stimulate MKP1 Expression in Human Immunodeficiency Virus-Infected Podocytes . Ting-Chi Lu, et al. Mol Cell Biol. 2008 Sep;28(18):5785-5794. PMC2546933, FIG. 8
Pathway figure: Cross talk between cAMP/PKA and MAPK1,2 downstream of atRA signaling in HIV-infected podocytes
